Pathway: AMP biosynthesis via de novo pathway
Organism: Salmonella schwarzengrund (strain CVM19633)

Class: Purine metabolism

Sub-pathway: AMP from IMP
Step 1 of 2: Adenylosuccinate synthetase, gene purA (SeSA_A4634), UniProt B4TSF7, EC 6.3.4.4
  IMP + L-aspartate + GTP = N(6)-(1,2-dicarboxyethyl)-AMP + GDP + phosphate + 2 H(+) [RHEA:15753]
  Cofactors: Mg(2+)
  Location: Cytoplasm
  Function: Plays an important role in the de novo pathway of purine nucleotide biosynthesis. Catalyzes the first committed step in the biosynthesis of AMP from IMP.
  Evidence for the pathway: by sequence model
